A tailoring enzyme of natural product biosynthesis.

dimethylallyl tryptophan synthase (DMATS)-type PT

Reaction 1: methylation. C-prenylation on the imidazole moiety of dihydroviridamine (imidazole-C-dimethylallyl products)
  CC(C)C1NC(=O)C(Cc2c[nH]cn2)NC1=O => CC(C)=CCc1nc(CC2NC(=O)C(C(C)C)NC2=O)c[nH]1 (C-prenylation on the imidazole moiety of dihydroviridamine (imidazole-C-dimethylallyl products)) [intermediate]
  reaction SMARTS: [#6:1]-[#6:2](-[#6:4]1-[#6:16](=[#8:17])-[#7:15]-[#6:8](-[#6:9]-[#6:10]2:[#7:14]:[#6:13]:[#7:12]:[#6:11]:2)-[#6:6](=[#8:7])-[#7:5]-1)-[#6:3]>>[#6]-[#6](=[#6]-[#6]-[#6:13]1:[#7:12]:[#6:11]:[#6:10](-[#6:9]-[#6:8]2-[#6:6](=[#8:7])-[#7:5]-[#6:4](-[#6:2](-[#6:1])-[#6:3])-[#6:16](=[#8:17])-[#7:15]-2):[#7:14]:1)-[#6]
  evidence: Heterologous expression, In vitro assay; doi:10.1038/s41467-024-55537-8

References: doi:10.1038/s41467-024-55537-8

The enzyme is AuraA, Prenyltransferase (MITE MITE0000345; uniprot UPI0039BD93EE, genpept XJW06602.1).